SynGO synapse annotation of Cask
GO-CAM causal activity model. Organism: Rattus norvegicus.
Rationale: Figure 6b,c. Confocal imaging of cultured rat hippocampal SDC2-overexpressing neurons at DIV2 shows localization of CASK, LIN7B and surface-NR1 (GRIN1) at the tip of dendritic spines. Figure 7. Mutating the C2 motif of SDC2 leads to disruption of the SDC2-CASK-LIN7B-NMDAR complex, and consequently the localization of CASK, LIN7B and NR2B at the postsynaptic density was significantly reduced. Figure 8. Disruption of the SDC2-CASK and CASK-LIN7B interactions reduces NMDA-induced calcium influx and impairs SDC2-induced spine formation.. Experimental description: "Hippocampal neurons from embryonic day 18-19 rat embryos were cultured as previously described (Lin et al., 2007; Chao et al., 2008)." "The following antibodies and reagents were used: mouse monoclonal CASK (Millipore); ethylene glycol tetraacetic acid (EGTA) and 2-amino-5-phosphonopentanoic acid (AP5; Sigma); rabbit polyclonal LIN7 (Synaptic Systems); mouse monoclonal NMDAR1 (NR1, BD Pharmingen); rabbit polyclonal GAPDH (Santa Cruz Biotechnology); chicken polyclonal GFP (Abcam); mouse monoclonal Myc (Cell Signaling Technology); rat monoclonal HA (Roche); rabbit polyclonal GFP and Alexa Fluor 488-, 555- and 647-conjugated secondary antibodies (Invitrogen); NMDA (Tocris Bioscience)"

Annotated activities:
1. activity of Cask [PMID 24753440]
   occurs in: postsynaptic density, intracellular component (part of hippocampal formation) [PMID 24753440]

Gene products: Cask